Nguyen2013 - Dynamic model of HIF regulation in hypoxia (reduced model) (BioModels MODEL1912100005)

Organism: Homo sapiens
Publication: PMID 23390316

Its a mathematcial model explaining regulation of HIF via FIH and oxygen. Model is further validated by Experimental data and various hypothesis has been tested on the same.
Publication: A dynamic model of the hypoxia-inducible factor 1α (HIF-1α) network. | Nguyen LK, Cavadas MA, Scholz CC, Fitzpatrick SF, Bruning U, Cummins EP, Tambuwala MM, Manresa MC, Kholodenko BN, Taylor CT, Cheong A | Journal of cell science , 3/ 2013 , Volume 126 , Issue Pt 6 , pages: 1454-1463 , PubMed ID: 23390316 | Systems Biology Ireland, University College Dublin, Dublin 4, Ireland. | Activation of the hypoxia-inducible factor (HIF) pathway is a critical step in the transcriptional response to hypoxia. Although many of the key proteins involved have been characterised, the dynamics of their interactions in generating this response remain unclear. In the present study, we have generated a comprehensive mathematical model of the HIF-1α pathway based on core validated components and dynamic experimental data, and confirm the previously described connections within the predicted network topology. Our model confirms previous work demonstrating that the steps leading to optimal HIF-1α transcriptional activity require sequential inhibition of both prolyl- and asparaginyl-hydroxylases. We predict from our model (and confirm experimentally) that there is residual activity of the asparaginyl-hydroxylase FIH (factor inhibiting HIF) at low oxygen tension. Furthermore, silencing FIH under conditions where prolyl-hydroxylases are inhibited results in increased HIF-1α transcriptional activity, but paradoxically decreases HIF-1α stability. Using a core module of the HIF network and mathematical proof supported by experimental data, we propose that asparaginyl hydroxylation confers a degree of resistance upon HIF-1α to proteosomal degradation. Thus, through in vitro experimental data and in silico predictions, we provide a comprehensive model of the dynamic regulation of HIF-1α transcriptional activity by hydroxylases and use its predictive and adaptive properties to explain counter-intuitive biological observations.

Compartments: Cytosol (size 1); Nucleus (size 1)

Species
- HIFalpha [Cytosol]: initial 5
- FIH [Cytosol]: initial 110
- HIFalpha-aOH [Cytosol]: symbol HIFalpha_aOH; initial 0
- O2 [Cytosol]: initial 100
- HIFalpha_n [Nucleus]: initial 0
- HIFalpha-aOH_n [Nucleus]: symbol HIFalpha_aOH_n; initial 0
- FIH_n [Nucleus]: initial 40

Reactions
1. R1-HIF1alpha synthesis: (nothing) => HIFalpha [Cytosol]
   rate = Cytosol * Constant_flux__irreversible(v)
   with v = 0.005
2. R2-HIFalpha cons degradation: HIFalpha [Cytosol] => (nothing)
   rate = Cytosol * k1 * HIFalpha
   with k1 = 0.0002
3. R10-HIFalpha_n_nuclear_export: HIFalpha_n [Nucleus] => HIFalpha [Cytosol]
   rate = k1 * HIFalpha_n
   with k1 = 0.001
4. R13-HIFalpha-aOH_nuclear_import: HIFalpha-aOH [Cytosol] => HIFalpha-aOH_n [Nucleus]
   rate = k1 * HIFalpha_aOH
   with k1 = 0.0002
5. R14-HIFalpha-aOH_n_nuclear_export: HIFalpha-aOH_n [Nucleus] => HIFalpha-aOH [Cytosol]
   rate = k1 * HIFalpha_aOH_n
   with k1 = 0.0001
6. R17-HIFalpha_n_hydroxylation_FIH_n: HIFalpha_n [Nucleus] => HIFalpha-aOH_n [Nucleus]
   modifiers: FIH_n [Nucleus] (raises the rate), O2 [Cytosol] (raises the rate)
   rate = function_for_Catalysis(k, FIH_n, O2, Km, HIFalpha_n, Km1)
   with k = 0.4, Km = 90, Km1 = 20
7. R5-HIFalpha_hydroxylation_FIH: HIFalpha [Cytosol] => HIFalpha-aOH [Cytosol]
   modifiers: FIH [Cytosol] (raises the rate), O2 [Cytosol] (raises the rate)
   rate = Cytosol * function_for_Catalysis(k, FIH, O2, Km, HIFalpha, Km1)
   with k = 0.4, Km = 90, Km1 = 20
8. R6-HIFalpha-aOH_dehydroxylation: HIFalpha-aOH [Cytosol] => HIFalpha [Cytosol]
   rate = Cytosol * k1 * HIFalpha_aOH
   with k1 = 0.001
9. R9-HIF1alpha_nuclear_import: HIFalpha [Cytosol] => HIFalpha_n [Nucleus]
   rate = k1 * HIFalpha
   with k1 = 0.001
10. R18-HIFalpha_n-aOH degradation: HIFalpha-aOH_n [Nucleus] => HIFalpha_n [Nucleus]
   rate = Nucleus * k1 * HIFalpha_aOH_n
   with k1 = 0.001
11. R2c-HIFalpha-aOH degradation: HIFalpha-aOH [Cytosol] => (nothing)
   rate = Cytosol * k1 * HIFalpha_aOH
   with k1 = 0.1
12. R2d-HIFalpha_aOH_n degradation: HIFalpha-aOH_n [Nucleus] => (nothing)
   rate = Nucleus * k1 * HIFalpha_aOH_n
   with k1 = 0.1
13. R2b-HIFalpha_n degradation: HIFalpha_n [Nucleus] => (nothing)
   rate = Nucleus * k1 * HIFalpha_n
   with k1 = 0.1

Functions
- Constant_flux__irreversible(v) = v
- function_for_Catalysis(k, Enzyme, O2, Km, S, Km1) = k * Enzyme * O2 / (Km + O2) * S / (Km1 + S)

Parameters
HIF_tot = 0; x = 0

Events
- hypoxia: when time > 0, set O2 = O2 * (1 - x / 21)